Taf4b (MGI:MGI:2152345)
GO-CAM causal activity model. Organism: Mus musculus.

Annotated activities:
- Taf4b acts causally upstream of or within regulation of transcription by RNA polymerase II [author statement supported by traceable reference: PMID 11557891]
- Taf4b acts causally upstream of or within transcription by RNA polymerase II [author statement supported by traceable reference: PMID 11557891]
Other statements:
- Taf4b (part of transcription regulator complex) [author statement supported by traceable reference: PMID 11557891]